Regulon: FruR regulon
Organism: Streptococcus suis 05ZYH33
Source: RegPrecise 3
Regulator type: Transcription factor
Regulation mode: repressor
Size: 4 genes in 1 operons
Method: comparative genomics reconstruction; positions are relative to the first gene's start codon
Biological process: Fructose utilization
Effector: Fructose-6-phosphate
Regulator family: DeoR
Regulator locus tag: SSU05_0822
Regulog: FruR - Streptococcaceae

Regulated operons:
- fruR-fruB-fruA-fruA. Sites: TGAAAGAAAATGATAGAAAA at -42 (score 5.9); TGATAGAAAATGATTGACAA at -32 (score 6.2). Genes: fruR (SSU05_0822): Fructose utilization transcriptional regulator FruR, DeoR family; fruB (SSU05_0823): 1-phosphofructokinase (EC 2.7.1.56); fruA (SSU05_0824): Fructose-specific PTS, EIIABC component (EC 2.7.1.69); fruA (SSU05_0825): Fructose-specific PTS, EIIABC component (EC 2.7.1.69).
